Relations of Homo sapiens MFNG in Comparative Toxicogenomics Database, through Pathway Commons
Pathway Commons computed the links between genes from records about chemicals. Many just mean that two genes share a chemical or a treatment in the cited papers.

MFNG has its expression controlled by NOG [PMID 27188386]; PPARA [PMID 19710929].
MFNG is affected by 17beta-estradiol [PMID 23019147]; 5-aza-2'-deoxycytidine [PMID 23300844]; N(alpha)-methyl-L-tryptophan [PMID 31054353]; N-methyl-4-phenylpyridinium [PMID 24810058]; acrylamide [PMID 32763439]; all-trans-retinoic acid [PMID 23724009]; aristolochic acid A [PMID 33212167]; belinostat [PMID 26272509, 27188386]; benzo[a]pyrene [PMID 27901495, 30157460]; bis(2-ethylhexyl) phthalate [PMID 31163220]; bisphenol A [PMID 31715268]; bortezomib [PMID 20977926]; cisplatin [PMID 23300844, 27392435]; curcumin [PMID 17198877]; cyclosporin A [PMID 20106945]; disodium selenite [PMID 18175754]; dorsomorphin [PMID 27188386]; formaldehyde [PMID 23649840]; genistein [PMID 23019147]; mercury dibromide [PMID 26272509, 27188386]; methyl methanesulfonate [PMID 23649840]; methylmercury chloride [PMID 28001369]; nickel atom [PMID 24768652, 25583101]; p-chloromercuribenzoic acid [PMID 26272509, 27188386]; panobinostat [PMID 26272509, 27188386].
MFNG is affected by phenylmercury acetate [PMID 26272509, 27188386]; pirinixic acid [PMID 19710929]; progesterone [PMID 21540246]; rotenone [PMID 29955902]; silicon dioxide [PMID 25351596]; sodium arsenite [PMID 28589171]; trichostatin A [PMID 24935251, 26272509, 27188386]; tris(2-butoxyethyl) phosphate [PMID 29024780]; valproic acid [PMID 23179753, 24383497, 25979313, 26272509, 27188386, 28001369].